Reaction: 1-22:6(4Z,7Z,10Z,13Z,16Z,19Z)-2-lysophosphatidylcholine + (5Z,8Z,11Z,14Z,17Z)-eicosapentaenoyl-CoA = Phosphatidylcholine(22:6(4Z,7Z,10Z,13Z,16Z,19Z)/20:5(5Z,8Z,11Z,14Z,17Z)) + CoA
Not balanced or not checked.
Compounds:
- 1-22:6(4Z,7Z,10Z,13Z,16Z,19Z)-2-lysophosphatidylcholine (MNXM1091655; biggM:1agpc226)
- (5Z,8Z,11Z,14Z,17Z)-eicosapentaenoyl-CoA (MNXM1105681; chebi:73862), C41H60N7O17P3S, charge -4, SMILES CC/C=C\C/C=C\C/C=C\C/C=C\C/C=C\CCCC(=O)SCCNC(=O)CCNC(=O)[C@H](O)C(C)(C)COP(=O)([O-])OP(=O)([O-])OC[C@H]1O[C@@H](N2C=NC3=C2N=CN=C3N)[C@H](O)[C@@H]1OP(=O)([O-])[O-]
- Phosphatidylcholine(22:6(4Z,7Z,10Z,13Z,16Z,19Z)/20:5(5Z,8Z,11Z,14Z,17Z)) (MNXM1093821; biggM:pc226n3205n3)
- CoA (MNXM727276; chebi:57287), C21H32N7O16P3S, charge -4, SMILES CC(C)(COP(=O)([O-])OP(=O)([O-])OC[C@H]1O[C@@H](N2C=NC3=C2N=CN=C3N)[C@H](O)[C@@H]1OP(=O)([O-])[O-])[C@@H](O)C(=O)NCCC(=O)NCCS

The same reaction in each source database:
- BiGG: Coenzyme A + Phosphatidylcholine(22:6(4Z,7Z,10Z,13Z,16Z,19Z)/20:5(5Z,8Z,11Z,14Z,17Z)) = Timnodonyl coenzyme A + 1-22:6(4Z,7Z,10Z,13Z,16Z,19Z)-2-lysophosphatidylcholine

Names: 2-lysophosphatidylcholine O-acyl transferase (22:6(4Z,7Z,10Z,13Z,16Z,19Z)/20:5(5Z,8Z,11Z,14Z,17Z))

Source identifiers: BiGG LPCAT_DHA_EPA_sn2_c
MetaNetX MNXR159233
